Text mining of the figure suggests these Homo sapiens genes: SIRPA, SKAP2, SYK

Caption: (A) At resting state, the homodimer SKAP2 is in an autoinhibited conformation because of binding of the DM domains; SKAP2 is constitutively associated with PRAM-1 but is apart from other components of the signaling pathways. (B) Activation of neutrophils through the binding of K. pneumoniae leads to production of PIP3 which binds SKAP2, relieving the autoinhibited conformation and revealing sites for docking and centralization of other signaling molecules. SKAP2 docking sites may centralize and retain signaling molecules thereby increasing their local concentration to facilitate increased phosphorylation and amplification of their signals. Alternatively, SKAP2 may directly activate one or more tyrosine kinases, including SFKs, Syk, and Pyk2, leading to ROS production.
Paper: SKAP2 is required for defense against K. pneumoniae infection and neutrophil respiratory burst. Giang T Nguyen, et al. eLife. 2020;9:e56656. PMC7250567, F6
Pathway figure: Proposed model of K. pneumoniae-stimulated signaling pathway
